One subsystem of OptFlux repository model iCyh755, a genome-scale metabolic model of an organism that the file does not name: 2 reactions and 2 genes.
The model file names no subsystems; reactions are grouped by the subsystem or pathway that their identifiers have in BiGG, VMH, KEGG or MetaCyc, so a group may be only a fragment of its pathway.

- Arsenite [cytosol] => Arsenite [periplasm]. arsenite transporter via uniport, encoded by Cyan8802_2372 or Cyan8802_3289.
- Arsenite [extracellular] <=> Arsenite [periplasm]. arsenite transport via diffusion (extracellular to periplasm), no gene assigned.

Genes: Cyan8802_2372, Cyan8802_3289

Subsystem: arsenic detoxification (mammals)